MNXR194612: reaction in the MetaNetX namespace

Reaction: 2 Fe(II)-[cytochrome b5] + 1-(9Z,12Z-octadecadienoyl)-2-acyl-sn-glycero-3-phosphocholine + O2 = 2 Fe(III)-[cytochrome b5] + 1-(9Z,12Z,15Z-octadecatrienoyl)-2-acyl-sn-glycero-3-phosphocholine + 2 H2O
Not balanced or not checked.
Compounds:
- Fe(II)-[cytochrome b5] (MNXM1090125; rheaG:10438)
- 1-(9Z,12Z-octadecadienoyl)-2-acyl-sn-glycero-3-phosphocholine (MNXM1133512; chebi:167148), C27H49NO8P*, charge 0, SMILES [*]C(=O)O[C@H](COC(=O)CCCCCCC/C=C\C/C=C\CCCCC)COP(=O)([O-])OCC[N+](C)(C)C
- O2 (MNXM735438; chebi:15379), O2, charge 0, SMILES O=O
- Fe(III)-[cytochrome b5] (MNXM1090126; rheaG:10439)
- 1-(9Z,12Z,15Z-octadecatrienoyl)-2-acyl-sn-glycero-3-phosphocholine (MNXM1133511; chebi:167147), C27H47NO8P*, charge 0, SMILES [*]C(=O)O[C@H](COC(=O)CCCCCCC/C=C\C/C=C\C/C=C\CC)COP(=O)([O-])OCC[N+](C)(C)C
- H2O (WATER; mnx:WATER), H2O, charge 0, SMILES [H]O[H]

The same reaction in each source database:
- Rhea 66508: 1-(9Z,12Z-octadecadienoyl)-2-acyl-sn-glycero-3-phosphocholine + 2 Fe(II)-[cytochrome b5] + O2 + 2 H(+) = 1-(9Z,12Z,15Z-octadecatrienoyl)-2-acyl-sn-glycero-3-phosphocholine + 2 Fe(III)-[cytochrome b5] + 2 H2O
